# HDAC5 (histone deacetylase 5)

Organism: Homo sapiens
Source: CollecTRI
Content: signed transcription factor to target gene interactions collected from curated and text-mined resources

Activated targets (2):
- SLC2A1 (solute carrier family 2 member 1): TRRUST; PMID 22991226
- YY1 (YY1 transcription factor): TRRUST; PMID 18632988

Repressed targets (8):
- ERVW-1 (endogenous retrovirus group W member 1, envelope): GOA; PMID 23867755
- FGF2 (fibroblast growth factor 2): TRRUST; PMID 19351956
- GCM1 (GCM transcription factor 1): GOA; PMID 23867755
- IGF2 (insulin like growth factor 2): TRRUST (sign from the factor's usual mode); PMID 19666599
- MEF2A (myocyte enhancer factor 2A): TRRUST; PMID 10748098, 15194749
- SLC2A4 (solute carrier family 2 member 4): TRRUST; PMID 22991226, 23899560
- SLIT2 (slit guidance ligand 2): TRRUST; PMID 19351956
- WT1 (WT1 transcription factor): TRRUST; PMID 18064385
